Kinase or kinase group: PKC iota
Species: Homo sapiens
Database: Phospho.ELM

Substrates and sites (1):
- RPS6KB2 (ribosomal protein S6 kinase B2): S473 PIRPPSGTKKSKRGRGRPGR; PMID 12529391
